Fc gamma receptor IIa
Class: protein
Family: Immunoglobulin like domain containing proteins
Genes: human FCGR2A; mouse Fcgr3; rat Fcgr2a

Ligands:
- obexelimab (antibody, binding; pKd 9.1; human; PMID 18691763)